vanadium-dependent nitrogenase
EC 1.18.6.2
Class: Oxidoreductases > Acting on iron-sulfur proteins as donors > With dinitrogen as acceptor
Systematic name: ferredoxin:dinitrogen oxidoreductase (ATP-hydrolysing, vanadium-dependent)
Also called: vnfD (gene name); vnfG (gene name); vnfK (gene name)

Reaction
- 12 reduced ferredoxin + 12 H+ + N2 + 40 ATP + 40 H2O = 12 oxidized ferredoxin + 3 H2 + 2 NH3 + 40 ADP + 40 phosphate

Reactions in KEGG
- 12 Reduced ferredoxin + 12 H+ + Nitrogen + 40 ATP + 40 H2O <=> 12 Oxidized ferredoxin + 3 Hydrogen + 2 Ammonia + 40 ADP + 40 Orthophosphate (R12084)

Substrates
- reduced ferredoxin; H+; N2; ATP; H2O

Products
- oxidized ferredoxin; H2; NH3; ADP; phosphate

Pathways
- Nitrogen metabolism (map00910)
- Metabolic pathways (map01100)
- Nitrogen cycle (map01310)

Comment
- Requires Mg2+. This enzyme, originally isolated from the bacterium Azotobacter vinelandii, is a complex of two components (namely dinitrogen reductase and dinitrogenase). Dinitrogen reductase is a [4Fe-4S] protein, which, in the presence of ATP, transfers an electron from ferredoxin to the dinitrogenase component. Dinitrogenase is a vanadium-iron protein that reduces dinitrogen to two molecules of ammonia in three successive two-electron reductions via diazine and hydrazine. Compared with molybdenum-dependent nitrogenase (EC 1.18.6.1), this enzyme produces more dihydrogen and consumes more ATP per dinitrogen molecule being reduced. Unlike EC 1.18.6.1, this enzyme can also use CO as substrate, producing ethene, ethane and propane [7,9].

Orthologs
- vanadium-dependent nitrogenase alpha chain (vnfD, K22896)
- vanadium nitrogenase delta subunit (vnfG, K22898)
- vanadium-dependent nitrogenase beta chain (vnfK, K22897)

History
- EC 1.18.6.2 created 2018

References
- Eady RR et al. The vanadium nitrogenase of Azotobacter chroococcum. Purification and properties  of the Fe protein. Biochem J 256:189-96 (1988) PMID:2851977
- Miller RW and Eady RR. Molybdenum and vanadium nitrogenases of Azotobacter chroococcum. Low temperature  favours N2 reduction by vanadium nitrogenase. Biochem J 256:429-32 (1988) PMID:3223922
- Thorneley RN et al. Vanadium nitrogenase of Azotobacter chroococcum. MgATP-dependent electron transfer within the protein complex. Biochem J 257:789-94 (1989) PMID:2784670
- Dilworth MJ et al. Correction for creatine interference with the direct indophenol measurement of NH3 in steady-state nitrogenase assays. Anal Biochem 207:6-10 (1992) PMID:1336937
- Dilworth MJ et al. The molybdenum and vanadium nitrogenases of Azotobacter chroococcum: effect of elevated temperature on N2 reduction. Biochem J 289 ( Pt 2):395-400 (1993) PMID:8424785
- Eady RR. Current status of structure function relationships of vanadium nitrogenase. Coordinat Chem Rev 237:23-30 (2003)
- Lee CC et al. Vanadium nitrogenase reduces CO. Science 329:642 (2010) PMID:20689010
- Lee CC et al. Tracing the hydrogen source of hydrocarbons formed by vanadium nitrogenase. Angew Chem Int Ed Engl 50:5545-7 (2011) PMID:21538750
- Sippel D and Einsle O. The structure of vanadium nitrogenase reveals an unusual bridging ligand. Nat Chem Biol 13:956-960 (2017) PMID:28692069
